Ethosuximide
Drosophila melanogaster, Comparative Toxicogenomics Database, MeSH D005013

Interactions in context:
- [Ethosuximide co-treated with Pentylenetetrazole] affects the expression of CYP313A1 mRNA (PMID 21503142)
- [Ethosuximide co-treated with Pentylenetetrazole] affects the expression of CYP6A8 mRNA (PMID 21503142)
- [Ethosuximide co-treated with Pentylenetetrazole] affects the expression of GSTE9 mRNA (PMID 21503142)
- [Ethosuximide co-treated with Pentylenetetrazole] affects the expression of GXIVSPLA2 mRNA (PMID 21503142)
- [Ethosuximide co-treated with Pentylenetetrazole] affects the expression of HSP83 mRNA (PMID 21503142)
- [Ethosuximide co-treated with Pentylenetetrazole] affects the expression of REGUCALCIN mRNA (PMID 21503142)
